ZNF99 (Homo sapiens): relations recorded in Comparative Toxicogenomics Database

ZNF99 is affected by copper(II) sulfate [PMID 19549813]; endosulfan [PMID 26615145]; paracetamol [PMID 26690555].